Compound: 10-Nitrolinoleic acid
KEGG compound C13800
Also called: 10-Nitro-9-cis,12-cis-octadecadienoic acid; 10-Nitro-9-cis,12-cis-octadecadienoate; (9E,12Z)-10-Nitrooctadeca-9,12-dienoic acid

Properties
  Formula: C18H31NO4
  Exact mass: 325.2253
  Mol weight: 325.443

Classification
  Lipids > FA  Fatty acyls > FA01 Fatty Acids and Conjugates > FA0112 Nitro fatty acids

Cross-references
  PubChem: 854045
  ChEBI: 34125
  LIPIDMAPS: LMFA01120001
  PDB-CCD: LNA[PDBj]
  3DMET: B04581
  NIKKAJI: J2.402.207B
